sphingosine beta-galactosyltransferase
EC 2.4.1.23
Class: Transferases > Glycosyltransferases > Hexosyltransferases
Systematic name: UDP-alpha-D-galactose:sphingosine 1-beta-galactosyltransferase
Also called: psychosine---UDP galactosyltransferase; galactosyl-sphingosine transferase; psychosine-uridine diphosphate galactosyltransferase; UDP-galactose:sphingosine O-galactosyl transferase; uridine diphosphogalactose-sphingosine beta-galactosyltransferase; UDP-galactose:sphingosine 1-beta-galactotransferase; UDP-galactose:sphingosine 1-beta-galactosyltransferase

Reaction:
UDP-alpha-D-galactose + sphingosine = UDP + psychosine

Reactions in KEGG:
UDP-alpha-D-galactose + Sphingosine <=> UDP + Psychosine (R01928)

Substrates:
UDP-alpha-D-galactose; sphingosine

Products:
UDP; psychosine

Pathways:
Sphingolipid metabolism (map00600)

History:
EC 2.4.1.23 created 1965

References:
CLELAND WW and KENNEDY EP. The enzymatic synthesis of psychosine. J Biol Chem 235:45-51 (1960) PMID:13810623
